A biochemical reaction

## Equation
(R,R)-Tartaric acid <=> meso-Tartaric acid

## Compounds
  meso-Tartaric acid (C00552, C4H6O6)
  (R,R)-Tartaric acid (C00898, C4H6O6)

## Substrate-product pairs
  meso-Tartaric acid / (R,R)-Tartaric acid (RC00695)

## Pathways
  Glyoxylate and dicarboxylate metabolism (map00630)
  Metabolic pathways (map01100)

This reaction is (R,R)-tartrate epimerase.
KEGG reaction R02546

## Enzymes
  tartrate epimerase (EC 5.1.2.5)

## Cross-references
  RHEA: 22215
